MNXR145383: L amino acid ligase ser gln

Reaction: L-glutamine (MNXM37) + ATP (MNXM3) + L-serine (MNXM737787) = ADP (MNXM40333) + Ser Gln (MNXM732562) + phosphate (MNXM9)
Not balanced or not checked.
Compounds:
- L-glutamine (MNXM37; chebi:58359), C5H10N2O3, charge 0, SMILES NC(=O)CC[C@H]([NH3+])C(=O)[O-]
- ATP (MNXM3; chebi:30616), C10H12N5O13P3, charge -4, SMILES NC1=NC=NC2=C1N=CN2[C@@H]1O[C@H](COP(=O)([O-])OP(=O)([O-])OP(=O)([O-])[O-])[C@@H](O)[C@H]1O
- L-serine (MNXM737787; chebi:33384), C3H7NO3, charge 0, SMILES [NH3+][C@@H](CO)C(=O)[O-]
- ADP (MNXM40333; chebi:456216), C10H12N5O10P2, charge -3, SMILES NC1=NC=NC2=C1N=CN2[C@@H]1O[C@H](COP(=O)([O-])OP(=O)([O-])[O-])[C@@H](O)[C@H]1O
- Ser Gln (MNXM732562; biggM:ser_L_gln__L)
- phosphate (MNXM9; chebi:43474), HO4P, charge -2, SMILES [H]OP(=O)([O-])[O-]

The same reaction in each source database:
- BiGG LAAL37 (L amino acid ligase ser gln): ADP C10H12N5O10P2 + H+ + Phosphate + Ser Gln C8H15N3O5 = ATP C10H12N5O13P3 + L-Glutamine + L-Serine
